Purine metabolism and pyrimidine metabolism; Hydrolysis of pyrophosphate; Dephosphorylation: reactions of human microbiome metabolites

Source: MiMeDB, the Microbial Metabolites Database

Reactions (main precursor => main product)
Cytidine triphosphate => Cytidine monophosphate; enzyme: Nucleoside triphosphate pyrophosphatase; found in 210 microbes, among them Mycobacterium ulcerans, Mycobacterium smegmatis, Escherichia coli, Mycobacterium bovis, Mycobacterium vanbaalenii, Mycobacterium sp. KMS, Campylobacter jejuni, Prochlorococcus marinus, Mycobacterium sp. JLS, Saccharopolyspora erythraea, Corynebacterium glutamicum, Mycobacterium gilvum, Enterobacter sp. 638, Salinispora tropica, Orientia tsutsugamushi, Synechococcus sp. WH 7803, Legionella pneumophila, Mycobacterium tuberculosis, Nitratiruptor sp. SB155-2, Klebsiella pneumoniae, Rickettsia canadensis, Rickettsia akari, Rickettsia rickettsii, Rickettsia bellii, Salmonella enterica, Acaryochloris marina, Microcystis aeruginosa, Candidatus Desulforudis audaxviator, Mycobacterium marinum, Xylella fastidiosa, Nostoc punctiforme, Helicobacter pylori, Cyanothece sp. PCC 8801, Cyanothece sp. PCC 7424, Escherichia fergusonii, Cyanothece sp. PCC 7425, Mycobacterium leprae, Anaplasma marginale, Rhodococcus erythropolis, Rhodococcus opacus, Corynebacterium aurimucosum, Rickettsia africae, Rickettsia peacockii, Nostoc sp. PCC 7120, Synechocystis sp. PCC 6803, Maricaulis maris, Granulibacter bethesdensis, Hyphomonas neptunium, Synechococcus sp. CC9311, Rhodococcus jostii, Shigella flexneri, Trichodesmium erythraeum, Rhodopseudomonas palustris, Roseobacter denitrificans, Mycobacterium sp. MCS, Myxococcus xanthus, Ruegeria sp. TM1040, Sphingopyxis alaskensis, Nitrobacter hamburgensis, Jannaschia sp. CCS1, Novosphingobium aromaticivorans, Neorickettsia sennetsu, Ehrlichia chaffeensis, Anaplasma phagocytophilum, Synechococcus sp. JA-2-3B'a(2-13), Synechococcus sp. JA-3-3Ab, Rhodospirillum rubrum, Magnetospirillum magneticum, Synechococcus elongatus, Synechococcus sp. CC9605, Synechococcus sp. CC9902, Rhodobacter sphaeroides, Anabaena variabilis, Nitrobacter winogradskyi, Ehrlichia canis, Shigella sonnei, Candidatus Pelagibacter ubique, Corynebacterium jeikeium, Rickettsia felis, Ehrlichia ruminantium, Gluconobacter oxydans, Ruegeria pomeroyi, Zymomonas mobilis, Nocardia farcinica, Rickettsia typhi, Propionibacterium acnes, Leifsonia xyli, Acinetobacter sp. ADP1, Corynebacterium diphtheriae, Mycobacterium avium, Synechococcus sp. WH 8102, Haemophilus ducreyi, Streptomyces avermitilis, Bradyrhizobium japonicum, Thermosynechococcus elongatus, Corynebacterium efficiens, Bifidobacterium longum, Agrobacterium tumefaciens, Rickettsia conorii; source RHEA